MNXR202299: reaction in the MetaNetX namespace

Reaction: AH2 (MNXM1105763) + cyathin A3 (MNXM47986) = cyathatriol (MNXM1378763) + A (MNXM35)
Not balanced or not checked.
Compounds:
- AH2 (MNXM1105763; chebi:17499), H4*, charge 0, SMILES [H][*]([H])([H])[H]
- cyathin A3 (MNXM47986; chebi:3985), C20H30O3, charge 0, SMILES CC(C)C1=C2[C@H]3C[C@@H](O)C(CO)=CC(=O)[C@]3(C)CC[C@@]2(C)CC1
- cyathatriol (MNXM1378763; chebi:194349), C20H32O3, charge 0, SMILES CC(C)C1=C2[C@H]3C[C@@H](O)C(CO)=C[C@H](O)[C@]3(C)CC[C@@]2(C)CC1
- A (MNXM35; chebi:13193), H4*, charge 0, SMILES [H][*]([H])([H])[H]

The same reaction in each source database:
- Rhea 75579: cyathatriol + A = cyathin A3 + AH2
